MNXR182686: TRANS-RXNAVI-26732.ce.brachyexp.NICOTINAMIDE_RIBOSE_NICOTINAMIDE_RIBOSE

Reaction: beta-nicotinamide D-riboside [side 1] + H(+) [side 1] + ADP [side 1] + phosphate [side 1] = beta-nicotinamide D-riboside [side 2] + ATP [side 1] + H2O [side 1]
Mass and charge balanced. Transport between compartments.
Compounds:
- beta-nicotinamide D-riboside (MNXM1101283; chebi:15927), C11H15N2O5, charge 1, SMILES NC(=O)C1=C[N+]([C@@H]2O[C@H](CO)[C@@H](O)[C@H]2O)=CC=C1
- H(+) (MNXM1; mnx:PROTON), H, charge 1, SMILES [H+]
- ADP (MNXM40333; chebi:456216), C10H12N5O10P2, charge -3, SMILES NC1=NC=NC2=C1N=CN2[C@@H]1O[C@H](COP(=O)([O-])OP(=O)([O-])[O-])[C@@H](O)[C@H]1O
- phosphate (MNXM9; chebi:43474), HO4P, charge -2, SMILES [H]OP(=O)([O-])[O-]
- ATP (MNXM3; chebi:30616), C10H12N5O13P3, charge -4, SMILES NC1=NC=NC2=C1N=CN2[C@@H]1O[C@H](COP(=O)([O-])OP(=O)([O-])OP(=O)([O-])[O-])[C@@H](O)[C@H]1O
- H2O (WATER; mnx:WATER), H2O, charge 0, SMILES [H]O[H]

The same reaction in each source database:
- ModelSEED rxn39017 (TRANS-RXNAVI-26732.ce.brachyexp.NICOTINAMIDE_RIBOSE_NICOTINAMIDE_RIBOSE): H2O [inside] + ATP [inside] + N-Ribosylnicotinamide [outside] = ADP [inside] + Phosphate [inside] + H+ [inside] + N-Ribosylnicotinamide [inside]
